RCOR3 (REST corepressor 3)
Signalling relations curated in SPIKE. Organism: Homo sapiens.

Interacts with: CEP70 (Y2H) [PMID 16189514]; KRT15 (IP) [PMID 16189514]; NINL (Y2H) [PMID 16189514]; NECAB2 (IP) [PMID 16189514, 16713569]